Pathway figure: Cooperation between Beta-AR and B2R signaling leads to augmentation of isoproterenol-induced cAMP accumulation and prevention of BK-induced activation of MAPK
Paper: Cross Talk between β-Adrenergic and Bradykinin B2 Receptors Results in Cooperative Regulation of Cyclic AMP Accumulation  and Mitogen-Activated Protein Kinase Activity. Sabine Hanke, et al. Mol Cell Biol. 2001 Dec;21(24):8452-8460. PMC100008, FIG. 9

Caption: Cooperation between β-AR and B2R signaling leads to augmentation of isoproterenol-induced cAMP accumulation and prevention of BK-induced activation of MAPK. The model depicts molecular events following costimulation of β-AR and B2R in COS-7 cells. (i) Activation of the cAMP pathway by the β-AR leads to inhibition of the Gq-mediated activation of the PLCβ-PKC pathway by the B2R and thereby prevents BK-induced stimulation of MAPK activity. The transactivation of EGFR via the B2R remains intact. (ii) Activated Gs protein is the first requirement of B2R to activate Gi protein. Gβγ subunits released from Gi stimulate AC II leading to augmentation of β-AR-triggered cAMP accumulation.
